# RFPL4AL1
Organism: Homo sapiens
Identifier: F8VTS6
Protein name: Ret finger protein-like 4A-like protein 1

Regulation collected from pathway and interaction resources:
BIRC6+RPS27A complex activates RFPL4AL1 [SIGNOR; PMID 34199813]
BIRC6+UBA52 complex activates RFPL4AL1 [SIGNOR; PMID 34199813]
BIRC6+UBB complex activates RFPL4AL1 [SIGNOR; PMID 34199813]
BIRC6+UBC complex activates RFPL4AL1 [SIGNOR; PMID 34199813]
RPS27A+UBE2A complex activates RFPL4AL1 [SIGNOR; PMID 34199813]
RPS27A+UBE2B complex activates RFPL4AL1 [SIGNOR; PMID 34199813]
RPS27A+UBE2C complex activates RFPL4AL1 [SIGNOR; PMID 34199813]
RPS27A+UBE2D1 complex activates RFPL4AL1 [SIGNOR; PMID 34199813]
RPS27A+UBE2D2 complex activates RFPL4AL1 [SIGNOR; PMID 34199813]
RPS27A+UBE2D3 complex activates RFPL4AL1 [SIGNOR; PMID 34199813]
RPS27A+UBE2D4 complex activates RFPL4AL1 [SIGNOR; PMID 34199813]
RPS27A+UBE2E1 complex activates RFPL4AL1 [SIGNOR; PMID 34199813]
RPS27A+UBE2E2 complex activates RFPL4AL1 [SIGNOR; PMID 34199813]
RPS27A+UBE2E3 complex activates RFPL4AL1 [SIGNOR; PMID 34199813]
RPS27A+UBE2G1 complex activates RFPL4AL1 [SIGNOR; PMID 34199813]
RPS27A+UBE2G2 complex activates RFPL4AL1 [SIGNOR; PMID 34199813]
RPS27A+UBE2H complex activates RFPL4AL1 [SIGNOR; PMID 34199813]
RPS27A+UBE2I complex activates RFPL4AL1 [SIGNOR; PMID 34199813]
RPS27A+UBE2J1 complex activates RFPL4AL1 [SIGNOR; PMID 34199813]
RPS27A+UBE2J2 complex activates RFPL4AL1 [SIGNOR; PMID 34199813]
RPS27A+UBE2K complex activates RFPL4AL1 [SIGNOR; PMID 34199813]
RPS27A+UBE2L3 complex activates RFPL4AL1 [SIGNOR; PMID 34199813]
RPS27A+UBE2L5 complex activates RFPL4AL1 [SIGNOR; PMID 34199813]
RPS27A+UBE2L6 complex activates RFPL4AL1 [SIGNOR; PMID 34199813]
RPS27A+UBE2M complex activates RFPL4AL1 [SIGNOR; PMID 34199813]
RPS27A+UBE2N complex activates RFPL4AL1 [SIGNOR; PMID 34199813]
RPS27A+UBE2NL complex activates RFPL4AL1 [SIGNOR; PMID 34199813]
RPS27A+UBE2Q1 complex activates RFPL4AL1 [SIGNOR; PMID 34199813]
RPS27A+UBE2Q2 complex activates RFPL4AL1 [SIGNOR; PMID 34199813]
RPS27A+UBE2R2 complex activates RFPL4AL1 [SIGNOR; PMID 34199813]
RPS27A+UBE2S complex activates RFPL4AL1 [SIGNOR; PMID 34199813]
RPS27A+UBE2T complex activates RFPL4AL1 [SIGNOR; PMID 34199813]
RPS27A+UBE2U complex activates RFPL4AL1 [SIGNOR; PMID 34199813]
RPS27A+UBE2V1 complex activates RFPL4AL1 [SIGNOR; PMID 34199813]
RPS27A+UBE2V2 complex activates RFPL4AL1 [SIGNOR; PMID 34199813]
RPS27A+UBE2W complex activates RFPL4AL1 [SIGNOR; PMID 34199813]
RPS27A+UBE2Z complex activates RFPL4AL1 [SIGNOR; PMID 34199813]
UBA52+UBE2A complex activates RFPL4AL1 [SIGNOR; PMID 34199813]
UBA52+UBE2B complex activates RFPL4AL1 [SIGNOR; PMID 34199813]
UBA52+UBE2C complex activates RFPL4AL1 [SIGNOR; PMID 34199813]
UBA52+UBE2D1 complex activates RFPL4AL1 [SIGNOR; PMID 34199813]
UBA52+UBE2D2 complex activates RFPL4AL1 [SIGNOR; PMID 34199813]
UBA52+UBE2D3 complex activates RFPL4AL1 [SIGNOR; PMID 34199813]
UBA52+UBE2D4 complex activates RFPL4AL1 [SIGNOR; PMID 34199813]
UBA52+UBE2E1 complex activates RFPL4AL1 [SIGNOR; PMID 34199813]
UBA52+UBE2E2 complex activates RFPL4AL1 [SIGNOR; PMID 34199813]
UBA52+UBE2E3 complex activates RFPL4AL1 [SIGNOR; PMID 34199813]
UBA52+UBE2G1 complex activates RFPL4AL1 [SIGNOR; PMID 34199813]
UBA52+UBE2G2 complex activates RFPL4AL1 [SIGNOR; PMID 34199813]
UBA52+UBE2H complex activates RFPL4AL1 [SIGNOR; PMID 34199813]
UBA52+UBE2I complex activates RFPL4AL1 [SIGNOR; PMID 34199813]
UBA52+UBE2J1 complex activates RFPL4AL1 [SIGNOR; PMID 34199813]
UBA52+UBE2J2 complex activates RFPL4AL1 [SIGNOR; PMID 34199813]
UBA52+UBE2K complex activates RFPL4AL1 [SIGNOR; PMID 34199813]
UBA52+UBE2L3 complex activates RFPL4AL1 [SIGNOR; PMID 34199813]
UBA52+UBE2L5 complex activates RFPL4AL1 [SIGNOR; PMID 34199813]
UBA52+UBE2L6 complex activates RFPL4AL1 [SIGNOR; PMID 34199813]
UBA52+UBE2M complex activates RFPL4AL1 [SIGNOR; PMID 34199813]
UBA52+UBE2N complex activates RFPL4AL1 [SIGNOR; PMID 34199813]
UBA52+UBE2NL complex activates RFPL4AL1 [SIGNOR; PMID 34199813]
UBA52+UBE2Q1 complex activates RFPL4AL1 [SIGNOR; PMID 34199813]
UBA52+UBE2Q2 complex activates RFPL4AL1 [SIGNOR; PMID 34199813]
UBA52+UBE2R2 complex activates RFPL4AL1 [SIGNOR; PMID 34199813]
UBA52+UBE2S complex activates RFPL4AL1 [SIGNOR; PMID 34199813]
UBA52+UBE2T complex activates RFPL4AL1 [SIGNOR; PMID 34199813]
UBA52+UBE2U complex activates RFPL4AL1 [SIGNOR; PMID 34199813]
UBA52+UBE2V1 complex activates RFPL4AL1 [SIGNOR; PMID 34199813]
UBA52+UBE2V2 complex activates RFPL4AL1 [SIGNOR; PMID 34199813]
UBA52+UBE2W complex activates RFPL4AL1 [SIGNOR; PMID 34199813]
UBA52+UBE2Z complex activates RFPL4AL1 [SIGNOR; PMID 34199813]
UBB+UBE2A complex activates RFPL4AL1 [SIGNOR; PMID 34199813]
UBB+UBE2B complex activates RFPL4AL1 [SIGNOR; PMID 34199813]
UBB+UBE2C complex activates RFPL4AL1 [SIGNOR; PMID 34199813]
UBB+UBE2D1 complex activates RFPL4AL1 [SIGNOR; PMID 34199813]
UBB+UBE2D2 complex activates RFPL4AL1 [SIGNOR; PMID 34199813]
UBB+UBE2D3 complex activates RFPL4AL1 [SIGNOR; PMID 34199813]
UBB+UBE2D4 complex activates RFPL4AL1 [SIGNOR; PMID 34199813]
UBB+UBE2E1 complex activates RFPL4AL1 [SIGNOR; PMID 34199813]
UBB+UBE2E2 complex activates RFPL4AL1 [SIGNOR; PMID 34199813]
UBB+UBE2E3 complex activates RFPL4AL1 [SIGNOR; PMID 34199813]
UBB+UBE2G1 complex activates RFPL4AL1 [SIGNOR; PMID 34199813]
UBB+UBE2G2 complex activates RFPL4AL1 [SIGNOR; PMID 34199813]
UBB+UBE2H complex activates RFPL4AL1 [SIGNOR; PMID 34199813]
UBB+UBE2I complex activates RFPL4AL1 [SIGNOR; PMID 34199813]
UBB+UBE2J1 complex activates RFPL4AL1 [SIGNOR; PMID 34199813]
UBB+UBE2J2 complex activates RFPL4AL1 [SIGNOR; PMID 34199813]
UBB+UBE2K complex activates RFPL4AL1 [SIGNOR; PMID 34199813]
UBB+UBE2L3 complex activates RFPL4AL1 [SIGNOR; PMID 34199813]
UBB+UBE2L5 complex activates RFPL4AL1 [SIGNOR; PMID 34199813]
UBB+UBE2L6 complex activates RFPL4AL1 [SIGNOR; PMID 34199813]
UBB+UBE2M complex activates RFPL4AL1 [SIGNOR; PMID 34199813]
UBB+UBE2N complex activates RFPL4AL1 [SIGNOR; PMID 34199813]
UBB+UBE2NL complex activates RFPL4AL1 [SIGNOR; PMID 34199813]
UBB+UBE2Q1 complex activates RFPL4AL1 [SIGNOR; PMID 34199813]
UBB+UBE2Q2 complex activates RFPL4AL1 [SIGNOR; PMID 34199813]
UBB+UBE2R2 complex activates RFPL4AL1 [SIGNOR; PMID 34199813]
UBB+UBE2S complex activates RFPL4AL1 [SIGNOR; PMID 34199813]
UBB+UBE2T complex activates RFPL4AL1 [SIGNOR; PMID 34199813]
UBB+UBE2U complex activates RFPL4AL1 [SIGNOR; PMID 34199813]
UBB+UBE2V1 complex activates RFPL4AL1 [SIGNOR; PMID 34199813]
UBB+UBE2V2 complex activates RFPL4AL1 [SIGNOR; PMID 34199813]
UBB+UBE2W complex activates RFPL4AL1 [SIGNOR; PMID 34199813]
UBB+UBE2Z complex activates RFPL4AL1 [SIGNOR; PMID 34199813]
UBC+UBE2A complex activates RFPL4AL1 [SIGNOR; PMID 34199813]
UBC+UBE2B complex activates RFPL4AL1 [SIGNOR; PMID 34199813]
UBC+UBE2C complex activates RFPL4AL1 [SIGNOR; PMID 34199813]
UBC+UBE2D1 complex activates RFPL4AL1 [SIGNOR; PMID 34199813]
UBC+UBE2D2 complex activates RFPL4AL1 [SIGNOR; PMID 34199813]
UBC+UBE2D3 complex activates RFPL4AL1 [SIGNOR; PMID 34199813]
UBC+UBE2D4 complex activates RFPL4AL1 [SIGNOR; PMID 34199813]
UBC+UBE2E1 complex activates RFPL4AL1 [SIGNOR; PMID 34199813]
UBC+UBE2E2 complex activates RFPL4AL1 [SIGNOR; PMID 34199813]
UBC+UBE2E3 complex activates RFPL4AL1 [SIGNOR; PMID 34199813]
UBC+UBE2G1 complex activates RFPL4AL1 [SIGNOR; PMID 34199813]
UBC+UBE2G2 complex activates RFPL4AL1 [SIGNOR; PMID 34199813]
UBC+UBE2H complex activates RFPL4AL1 [SIGNOR; PMID 34199813]
UBC+UBE2I complex activates RFPL4AL1 [SIGNOR; PMID 34199813]
UBC+UBE2J1 complex activates RFPL4AL1 [SIGNOR; PMID 34199813]
UBC+UBE2J2 complex activates RFPL4AL1 [SIGNOR; PMID 34199813]
UBC+UBE2K complex activates RFPL4AL1 [SIGNOR; PMID 34199813]
UBC+UBE2L3 complex activates RFPL4AL1 [SIGNOR; PMID 34199813]
UBC+UBE2L5 complex activates RFPL4AL1 [SIGNOR; PMID 34199813]
UBC+UBE2L6 complex activates RFPL4AL1 [SIGNOR; PMID 34199813]
UBC+UBE2M complex activates RFPL4AL1 [SIGNOR; PMID 34199813]
UBC+UBE2N complex activates RFPL4AL1 [SIGNOR; PMID 34199813]
UBC+UBE2NL complex activates RFPL4AL1 [SIGNOR; PMID 34199813]
UBC+UBE2Q1 complex activates RFPL4AL1 [SIGNOR; PMID 34199813]
UBC+UBE2Q2 complex activates RFPL4AL1 [SIGNOR; PMID 34199813]
UBC+UBE2R2 complex activates RFPL4AL1 [SIGNOR; PMID 34199813]
UBC+UBE2S complex activates RFPL4AL1 [SIGNOR; PMID 34199813]
UBC+UBE2T complex activates RFPL4AL1 [SIGNOR; PMID 34199813]
UBC+UBE2U complex activates RFPL4AL1 [SIGNOR; PMID 34199813]
UBC+UBE2V1 complex activates RFPL4AL1 [SIGNOR; PMID 34199813]
UBC+UBE2V2 complex activates RFPL4AL1 [SIGNOR; PMID 34199813]
UBC+UBE2W complex activates RFPL4AL1 [SIGNOR; PMID 34199813]
UBC+UBE2Z complex activates RFPL4AL1 [SIGNOR; PMID 34199813]

Intercellular roles and location: intracellular